Pathway figure: 380 kb pCMU01 Plasmid Encodes Chloromethane Utilization Genes and Redundant Genes for Vitamin B12- and Tetrahydrofolate-Dependent Chloromethane Metabolism in Methylobacterium extorquens CM4: A Proteomic and Bioinformatics Study
Paper: The 380 kb pCMU01 Plasmid Encodes Chloromethane Utilization Genes and Redundant Genes for Vitamin B12- and Tetrahydrofolate-Dependent Chloromethane Metabolism in Methylobacterium extorquens CM4: A Proteomic and Bioinformatics Study. Sandro Roselli, et al. PLoS One. 2013;8(4):e56598. PMC3621897, Figure 3
Candidate Homo sapiens genes, from OCR of the figure and alias matching: GPX5, GPX4, FBP1, GPX7, TCF23, GPX8, GPX3, GPX6, CBL, ADCY8, ADCY10, ADCY6, ADCY9, ADCY3, ADCY5, COBL, ADCY7, GPX2, ADCY1, ADCY4, GPX1, ADCY2

Caption: Cbi, cobinamide; Cbl, cobalamin; Ado, adenosyl; DMB, dimethylbenzimidazole; NaMN, nicotinate mononucleotide. AdoCbl and tetrahydrofolate are essential cofactors of the cmu pathway , . Transport and enzymatic reactions are shown with dotted and full arrows, respectively. Genes indicated in bold are located on the 380 kb plasmid pCMU01. Circled gene names encode proteins more abundant in chloromethane cultures. AdoCbl can be synthesized de novo by an aerobic biosynthesis pathway that incorporates cobalt (diamond), or obtained from a salvage pathway after internalization of preformed Cbi or Cbl. In prokaryotes, the cobalt needed for corrin ring synthesis may be incorporated into cells using the CorA transport system , the putative transmembrane proteins CbtA and CbtB , the Resistance-Nodulation-Division (RND)-type Co2+/Zn2+/Cd2+ efflux system CzcA , or the Icu transporter . The TonB-dependent Btu system imports preformed corrinoid compounds . We hypothesize that BluB-related proteins link AdoCbl and H4F de novo synthesis.
